Pathway: protoporphyrin-IX biosynthesis
Organism: Rhodospirillum rubrum (strain ATCC 11170 / ATH 1.1.1 / DSM 467 / LMG 4362 / NCIMB 8255 / S1)

Class: Porphyrin-containing compound metabolism

Sub-pathway: 5-aminolevulinate from L-glutamyl-tRNA(Glu)
Step 1 of 2: Glutamyl-tRNA reductase, gene hemA (Rru_A0749), UniProt Q2RWE2, EC 1.2.1.70
  (S)-4-amino-5-oxopentanoate + tRNA(Glu) + NADP(+) = L-glutamyl-tRNA(Glu) + NADPH + H(+) [RHEA:12344]
  Evidence for the pathway: by sequence model

Sub-pathway: coproporphyrinogen-III from 5-aminolevulinate
Step 4 of 4: Uroporphyrinogen decarboxylase, gene hemE (Rru_A3616), UniProt Q2RN85, EC 4.1.1.37
  uroporphyrinogen III + 4 H(+) = coproporphyrinogen III + 4 CO2 [RHEA:19865]
  Location: Cytoplasm
  Function: Catalyzes the decarboxylation of four acetate groups of uroporphyrinogen-III to yield coproporphyrinogen-III.
  Evidence for the pathway: by sequence model
